# Cortisone acetate
Organism: Homo sapiens

Receptors in cell-cell communication lists:
- NR3C1 (Glucocorticoid receptor): listed by MetaLinksDB; metabolite binding; score 881; metabolite activation